Organism: Homo sapiens
Source: UniProt tissue, tissue

Members (15):
- ARMH4, AVIL, CLIC5, DGKE, GPNMB, INF2, KHDRBS3, MYO1E, PLA2R1, PLCE1, TESK1, TRPC6, WDR73, ZHX1, ZHX2

Category: Podocytes